MNXR165075: reaction in the MetaNetX namespace

Reaction: NH4(+) + succinate-pyoverdine I = succinamide-pyoverdine I + H2O
Mass and charge balanced.
Compounds:
- NH4(+) (MNXM729302; chebi:28938), H4N, charge 1, SMILES [H][N+]([H])([H])[H]
- succinate-pyoverdine I (MNXM819496; metacycM:CPD-22396), C55H84N17O22, charge 1, SMILES CC(O)[C@@H]1NC(=O)[C@H]([C@@H](C)O)NC(=O)[C@H](CCCN(O)C=O)NC(=O)[C@@H](NC(=O)[C@H](CCCN(O)C=O)NC(=O)[C@H](CO)NC(=O)[C@H](CCCNC(N)=[NH2+])NC(=O)[C@H](CO)NC(=O)[C@@H]2CCNC3=[N+]2C2=CC(O)=C(O)C=C2C=C3NC(=O)CCC(=O)[O-])CCCCNC1=O
- succinamide-pyoverdine I (MNXM819495; metacycM:CPD-22395), C55H86N18O21, charge 2, SMILES CC(O)[C@@H]1NC(=O)[C@H](CCCN(O)C=O)NC(=O)[C@@H](NC(=O)[C@H](CCCN(O)C=O)NC(=O)[C@H](CO)NC(=O)[C@H](CCCNC(N)=[NH2+])NC(=O)[C@H](CO)NC(=O)[C@@H]2CCNC3=[N+]2C2=CC(O)=C(O)C=C2C=C3NC(=O)CCC(N)=O)CCCCNC(=O)[C@H](C(C)O)NC1=O
- H2O (WATER; mnx:WATER), H2O, charge 0, SMILES [H]O[H]

The same reaction in each source database:
- MetaCyc RXN-20773: succinamide-pyoverdine I + H2O => succinate-pyoverdine I + ammonium
